tRNA sulfurtransferase (gene THII, UniProt A1A892, HMDBP12325); also called Sulfur carrier protein ThiS sulfurtransferase, Thiamine biosynthesis protein ThiI, tRNA 4-thiouridine synthase

Organism: Escherichia coli APEC O1
EC: 2.8.1.4
Specific function: Catalyzes the ATP-dependent transfer of a sulfur to tRNA to produce 4-thiouridine in position 8 of tRNAs, which functions as a near-UV photosensor. Also catalyzes the transfer of sulfur to the sulfur carrier protein ThiS, forming ThiS-thiocarboxylate. This is a step in the synthesis of thiazole, in the thiamine biosynthesis pathway. The sulfur is donated as persulfide by IscS.
Domains: ThiI (PF02568), THUMP (PF02926)

Pathways
Biosynthesis of cofactors (map01240); Sulfur relay system (map04122); thiamine diphosphate biosynthesis; Thiamine metabolism (map00730)

Associated metabolites
4-Thiouridine

Gene Ontology
Biological process: tRNA thio-modification; thiamine diphosphate biosynthetic process; thiamine biosynthetic process; thiazole biosynthetic process
Cellular component: cytoplasm
Molecular function: ATP binding; tRNA binding; tRNA adenylyltransferase activity; sulfurtransferase activity

References
PMID 17293413